Organism: Homo sapiens
Category: Metabolite Pathway / Drug Action

## Summary
Opiate receptors are coupled with G-protein receptors and function as both positive and negative regulators of synaptic transmission via G-proteins that activate effector proteins. Binding of the opiate stimulates the exchange of GTP for GDP on the G-protein complex. As the effector system is adenylate cyclase and cAMP located at the inner surface of the plasma membrane, opioids decrease intracellular cAMP by inhibiting adenylate cyclase. Subsequently, the release of nociceptive neurotransmitters such as substance P, GABA, dopamine, acetylcholine and noradrenaline is inhibited. Opioids also inhibit the release of vasopressin, somatostatin, insulin and glucagon. Codeine's analgesic activity is, most likely, due to its conversion to morphine. Opioids close N-type voltage-operated calcium channels (OP2-receptor agonist) and open calcium-dependent inwardly rectifying potassium channels (OP3 and OP1 receptor agonist). This results in hyperpolarization and reduced neuronal excitability.

## Reactions and transport
1. Transport: Potassium [Cytoplasm] => Potassium [Extracellular Space]; transporter: Nicotinic Acetylcholine Receptor (CHRNB2, CHRNA4), Voltage Gated Potassium Channel (KCND2, KCNIP2)
2. Transport: Sodium [Extracellular Space] => Sodium [Cytoplasm]; transporter: Sodium channel (SCN10A, SCN1B), Nicotinic Acetylcholine Receptor (CHRNB2, CHRNA4)
3. Transport: Calcium [Extracellular Space] => Calcium [Cytoplasm]; transporter: L type Calcium channel (CACNA2D2, CACNB1, CACNA1A), Nicotinic Acetylcholine Receptor (CHRNB2, CHRNA4), Glutamate receptor ionotropic (GRIN3A, GRIN2A, GRIN1)
4. Transport: Norepinephrine => Norepinephrine [Extracellular Space]
5. Transport: Sodium [Extracellular Space] + Norepinephrine [Extracellular Space] => Norepinephrine + Sodium; transporter: Sodium-dependent noradrenaline transporter (SLC6A2)
6. Transport: Serotonin => Serotonin [Extracellular Space]
7. Transport: Sodium [Extracellular Space] + Serotonin [Extracellular Space] => Serotonin + Sodium; transporter: Sodium-dependent serotonin transporter (SLC6A4)
8. Transport: Sodium [Extracellular Space] + Dopamine [Extracellular Space] => Dopamine + Sodium; transporter: Sodium-dependent dopamine transporter (SLC6A3)
9. Transport: Dopamine => Dopamine [Extracellular Space]
10. Adenosine triphosphate [Neuron, Cytoplasm] + Water [Neuron, Cytoplasm] + 3 Sodium [Neuron, Cytoplasm] + 2 Potassium [Neuron, Extracellular Space] => Adenosine diphosphate [Neuron, Cytoplasm] + Phosphate [Neuron, Cytoplasm] + 3 Sodium [Neuron, Extracellular Space] + 2 Potassium [Neuron, Cytoplasm]; enzyme: Sodium/potassium ATPase (ATP1A3, ATP1A2, FXYD2, ATP1B3, ATP1A4, ATP1B2, ATP1B1, ATP1A1) in Cell Membrane; EC 3.6.3.9
11. Uridine diphosphate glucuronic acid + Codeine => Codeine-6-glucuronide + Uridine 5'-diphosphate; enzyme: UDP-glucuronosyltransferase 2B7 (UGT2B7); EC 2.4.1.17; in Endoplasmic Reticulum Membrane
12. NADH + Oxygen + Codeine => Water + Formaldehyde + NAD + Norcodeine; enzyme: Cytochrome P450 3A4 (CYP3A4); in Endoplasmic Reticulum Membrane
13. Pro-opiomelanocortin (POMC) => Beta-endorphin (POMC); enzyme: Neuroendocrine convertase 2 (PCSK2); EC 3.4.21.94
14. Transport: Beta-endorphin (POMC) => Beta-endorphin (POMC) [Extracellular Space]
15. NADH + Oxygen + Codeine => Water + Formaldehyde + NAD + Morphine; enzyme: Cytochrome P450 2D6 (CYP2D6); EC 1.14.14.1; in Endoplasmic Reticulum Membrane
16. Transport: Morphine [Cytoplasm] => Morphine [Extracellular Space]

## Regulation
Activation (+): Norepinephrine activation of Alpha-1A adrenergic receptor; Alpha-1A adrenergic receptor (ADRA1A) [Cell Membrane]; Norepinephrine [Extracellular Space]
Activation (+): Dopamine activation of dopamine receptor; Dopamine [Extracellular Space]; D(1A) dopamine receptor (DRD1) [Cell Membrane]
Activation (+): Beta-Endorphin activation of Mu-Type Receptor; Beta-endorphin (POMC) [Extracellular Space]; Mu-type opioid receptor (OPRM1) [Cell Membrane]
Activation (+): Serotonin activate of 5-hydroxytryptamine receptor 1A; 5-hydroxytryptamine receptor 1A (HTR1A) [Cell Membrane]; Serotonin [Extracellular Space]

## Linked pathways
Morphine Pathway (SMP0000622); Beta-Endorphin activation of Mu-Type Receptor; Serotonin activate of 5-hydroxytryptamine receptor 1A; Norepinephrine activation of Alpha-1A adrenergic receptor; Dopamine activation of dopamine receptor; Morphine inhibition of Mu-type opioid receptor via Morphine, Mu-type opioid receptor

## Proteins
Glutamate [NMDA] receptor subunit 3A (GRIN3A, Q8TCU5); Sodium channel subunit beta-1 (SCN1B, Q07699); Sodium channel protein type 10 subunit alpha (SCN10A, Q9Y5Y9); UDP-glucuronosyltransferase 2B7 (UGT2B7, P16662); Sodium-dependent noradrenaline transporter (SLC6A2, P23975); Sodium-dependent serotonin transporter (SLC6A4, P31645); Voltage-dependent calcium channel subunit alpha-2/delta-2 (CACNA2D2, Q9NY47); Sodium-dependent dopamine transporter (SLC6A3, Q01959); Voltage-dependent P/Q-type calcium channel subunit alpha-1A (CACNA1A, O00555); Glutamate [NMDA] receptor subunit zeta-1 (GRIN1, Q05586); 5-hydroxytryptamine receptor 1A (HTR1A, P08908); Voltage-dependent L-type calcium channel subunit beta-1 (CACNB1, Q02641); Kv channel-interacting protein 2 (KCNIP2, Q9NS61); Glutamate [NMDA] receptor subunit epsilon-1 (GRIN2A, Q12879); Potassium voltage-gated channel subfamily D member 2 (KCND2, Q9NZV8); Sodium/potassium-transporting ATPase subunit alpha-2 (ATP1A2, P50993); Sodium/potassium-transporting ATPase subunit alpha-3 (ATP1A3, P13637); Cytochrome P450 2D6 (CYP2D6, P10635); Alpha-1A adrenergic receptor (ADRA1A, P35348); Cytochrome P450 3A4 (CYP3A4, P08684); ATPase, (Na+)/K+ transporting, beta 4 polypeptide (B7ZKV8); Beta-endorphin (POMC, P01203); Sodium/potassium-transporting ATPase subunit gamma (FXYD2, P54710); Sodium/potassium-transporting ATPase subunit beta-3 (ATP1B3, P54709); Neuroendocrine convertase 2 (PCSK2, P16519); Neuronal acetylcholine receptor subunit alpha-4 (CHRNA4, P43681); Pro-opiomelanocortin (POMC, P01189); D(1A) dopamine receptor (DRD1, P21728); Neuronal acetylcholine receptor subunit beta-2 (CHRNB2, P17787); Sodium/potassium-transporting ATPase subunit beta-1 (ATP1B1, P05026); Sodium/potassium-transporting ATPase subunit beta-2 (ATP1B2, P14415); Sodium/potassium-transporting ATPase subunit alpha-4 (ATP1A4, Q13733); Sodium/potassium-transporting ATPase subunit alpha-1 (ATP1A1, P05023); Mu-type opioid receptor (OPRM1, P35372)

## Metabolites
Adenosine diphosphate; Adenosine triphosphate; Calcium; Codeine; Codeine-6-glucuronide; Dopamine; Formaldehyde; Morphine; NAD; NADH; Norcodeine; Norepinephrine; Oxygen; Phosphate; Potassium; Serotonin; Sodium; Uridine 5'-diphosphate; Uridine diphosphate glucuronic acid; Water

## References
PMID 16778732, PMID 7905839, PMID 7957926, PMID 7891175, PMID 2159463, PMID 14702039, PMID 15815621, PMID 11181494, PMID 3460094, PMID 3267210, PMID 2574001

Pathway: Codeine Action Pathway (SMP0000405, PW000411)